Pathway figure: Long Non-Coding RNAs, Novel Offenders or Guardians in Multiple Sclerosis: A Scoping Review
Paper: Long Non-Coding RNAs, Novel Offenders or Guardians in Multiple Sclerosis: A Scoping Review. Abbas Jalaiei, et al. Front Immunol. 2021;12:774002. PMC8688805, F2
Automatic matches of the figure's words to Homo sapiens gene names (unchecked): STAT4, IFNG, TOB1, CCND2, CD44, MT-TA, CD4, MTOR, DDIT4, EGFR, STAT3, UCA1, HOTAIR, THRIL

Caption: A schematic diagram of the role of several lncRNAs involved in the modulation of the main molecular cascades in multiple sclerosis (MS). One of the main pathophysiological mechanisms associated with the MS involves T cells subsets [regulatory T cells (Treg), Th1, Th2, and Th17 cells]. Dysregulation of these subsets activates inflammatory cascades and cytokine secretion and ultimately leads to demyelination within the brain and spinal cord and neuronal damage. Lnc-DC has been shown to be upregulated in PBMCs of MS patients. Upregulation of this lncRNA activates Toll-like receptor 4 (TLR4) and TLR9. TLR4 has a central role in the secretion of inflammatory cytokines such as IL-1, IL-6, and IL-17 and suppresses Treg cells. Also, TLR4 increases the differentiation of Th17 through inhibition of miR-30a (, ). Moreover, lnc-DDIT4 is upregulated in the PBMCs of MS patients. This lncRNA binds to DDIT4 and regulates immune response and differentiation of Th17 (). BDNF-AS has a role in the recruitment of PRC2 and inhibition of the neuroprotective factor BDNF (). GSTT1-AS1 inhibits the progression of MS through inhibition of secretion of IFN-γ and TNF-α (). TUG1 activates p38 MAPK signaling pathway through suppression of miR-20a-5p, so downregulation of TUG1 decreases Th17 differentiation. UCA1 has a role in the regulation of activity of PI3K–AKT, ERK1/2, and MAPK cascades and Th17 differentiation. Also, this lncRNA has interaction with another lncRNA, namely, CCAT2. CCAT2 induces WNT cascade signaling and enhances the production of inflammatory cytokines (, ).
